CMP-3-deoxy-D-manno-octulosonate biosynthesis in Glaesserella parasuis serovar 5 (strain SH0165) (Haemophilus parasuis)

Class: Nucleotide-sugar biosynthesis

Sub-pathway: CMP-3-deoxy-D-manno-octulosonate from 3-deoxy-D-manno-octulosonate and CTP
Step 1 of 1: 3-deoxy-manno-octulosonate cytidylyltransferase, gene kdsB (HAPS_0972), UniProt B8F5J5, EC 2.7.7.38
  3-deoxy-alpha-D-manno-oct-2-ulosonate + CTP = CMP-3-deoxy-beta-D-manno-octulosonate + diphosphate [RHEA:23448]
  Location: Cytoplasm
  Function: Activates KDO (a required 8-carbon sugar) for incorporation into bacterial lipopolysaccharide in Gram-negative bacteria.
  Evidence for the pathway: by sequence model
